MNXR202147: reaction in the MetaNetX namespace

Reaction: 2 5'-deoxyadenosine + macrocyclic archaeol + A + 2 L-methionine = AH2 + 2 S-adenosyl-L-methionine + archaeol
Not balanced or not checked.
Compounds:
- 5'-deoxyadenosine (MNXM1103313; chebi:17319), C10H13N5O3, charge 0, SMILES C[C@H]1O[C@@H](N2C=NC3=C2N=CN=C3N)[C@H](O)[C@@H]1O
- macrocyclic archaeol (MNXM1378335; chebi:193595), C43H86O3, charge 0, SMILES CC1CCC[C@@H](C)CCC[C@@H](C)CCC[C@@H](C)CCOC[C@@H](CO)OCC[C@H](C)CCC[C@H](C)CCC[C@H](C)CCCC(C)CC1
- A (MNXM35; chebi:13193), H4*, charge 0, SMILES [H][*]([H])([H])[H]
- L-methionine (MNXM738804; chebi:57844), C5H11NO2S, charge 0, SMILES CSCC[C@H]([NH3+])C(=O)[O-]
- AH2 (MNXM1105763; chebi:17499), H4*, charge 0, SMILES [H][*]([H])([H])[H]
- S-adenosyl-L-methionine (MNXM1363767; chebi:59789), C15H23N6O5S, charge 1, SMILES C[S+](CC[C@H]([NH3+])C(=O)[O-])C[C@H]1O[C@@H](N2C=NC3=C2N=CN=C3N)[C@H](O)[C@@H]1O
- archaeol (MNXM1369175; chebi:34227), C43H88O3, charge 0, SMILES CC(C)CCC[C@@H](C)CCC[C@@H](C)CCC[C@@H](C)CCOC[C@@H](CO)OCC[C@H](C)CCC[C@H](C)CCC[C@H](C)CCCC(C)C

The same reaction in each source database:
- Rhea 74675: archaeol + AH2 + 2 S-adenosyl-L-methionine = macrocyclic archaeol + 2 5'-deoxyadenosine + 2 L-methionine + A + 2 H(+)
